# GAK
Organism: Homo sapiens
Identifier: O14976
Protein name: Cyclin-G-associated kinase

Regulation collected from pathway and interaction resources:
CDK5 (Cyclin-dependent kinase 5) acts on GAK [HPRD, PhosphoPoint, SPIKE; PMID 9013862, 16189514]
SRC (Proto-oncogene tyrosine-protein kinase Src) activates GAK [PhosphoSite, REACH, RLIMS-P, SIGNOR, iPTMnet; PMID 28135906]
Phosphorylation at Tyr412 by SRC [PhosphoSite, REACH, RLIMS-P, SIGNOR; PMID 28135906]
Phosphorylation at Tyr1149 by SRC [PhosphoSite, REACH, SIGNOR; PMID 28135906]
Binding partners, no direction known: LRRK2 [HINT, IntAct, Lit-BM-17; PMID 24510904, 29513927, 24947832]

Intercellular roles and location: intracellular, receptor, transmembrane